MNXR111832: R08277

Reaction: 4-Ketocyclophosphamide = 4-hydroxycyclophosphamide
Not balanced or not checked.
EC numbers: 1.14.14.-; 1.14.14.1 (unspecific monooxygenase)

The same reaction in each source database:
- KEGG R08277: 4-Hydroxycyclophosphamide <=> 4-Ketocyclophosphamide
- ModelSEED rxn11805 (R08277): 4-Hydroxycyclophosphamide = 2 H+ + 4-Ketocyclophosphamide
